MNXR143870: rutin rhamnohydrolase

Reaction: H(+) + beta-L-rhamnose + quercetin 3-O-beta-D-glucoside = rutin + H2O
Mass and charge balanced.
Compounds:
- H(+) (MNXM1; mnx:PROTON), H, charge 1, SMILES [H+]
- beta-L-rhamnose (MNXM5074; chebi:27586), C6H12O5, charge 0, SMILES C[C@@H]1O[C@H](O)[C@H](O)[C@H](O)[C@H]1O
- quercetin 3-O-beta-D-glucoside (MNXM731494; chebi:144437), C21H19O12, charge -1, SMILES O=C1C(O[C@@H]2O[C@H](CO)[C@@H](O)[C@H](O)[C@H]2O)=C(C2=CC(O)=C(O)C=C2)OC2=C1C(O)=CC([O-])=C2
- rutin (MNXM738596; chebi:28527), C27H30O16, charge 0, SMILES C[C@@H]1O[C@@H](OC[C@H]2O[C@@H](OC3=C(C4=CC(O)=C(O)C=C4)OC4=C(C3=O)C(O)=CC(O)=C4)[C@H](O)[C@@H](O)[C@@H]2O)[C@H](O)[C@H](O)[C@H]1O
- H2O (WATER; mnx:WATER), H2O, charge 0, SMILES [H]O[H]
EC numbers: 3.2.1.40 (alpha-L-rhamnosidase)

The same reaction in each source database:
- KEGG R13063 (rutin rhamnohydrolase): Rutin + H2O <=> Isoquercitrin + beta-L-Rhamnose
- MetaCyc RXN-13788 (rutin rhamnosidase): rutin + H2O => quercetin-3-O-beta-D-glucoside + beta-L-rhamnopyranose
- ModelSEED rxn42983 (rutin rhamnosidase): H2O + Rutin = beta-L-Rhamnose + glucosyl 3-quercetin
